2-(S-Glutathionyl)acetyl glutathione (cpd10560) in ModelSEED biochemistry

formula C22H32N6O13S2, charge -2, mass 652.0; SMILES [NH3+][C@@H](CCC(=O)N[C@@H](CSCC(=O)SC[C@H](NC(=O)CC[C@H]([NH3+])C(=O)[O-])C(=O)NCC(=O)[O-])C(=O)NCC(=O)[O-])C(=O)[O-]; InChIKey QEJUVDVAWJBQIG-CYDGBPFRSA-L

KEGG C14863

Formed in:
- GSH + 2-(S-Glutathionyl)acetyl chloride => 2-(S-Glutathionyl)acetyl glutathione (rxn04897, EC 2.5.1.18)
- GSH + 2-(S-Glutathionyl)acetyl chloride => H+ + Cl- + 2-(S-Glutathionyl)acetyl glutathione (rxn07181, EC 2.5.1.18)
Consumed in:
- H2O + 2-(S-Glutathionyl)acetyl glutathione => GSH + H+ + 2-S-Glutathionyl acetate (rxn04927)